Pathway figure: Proposed working model of the role of PsiSKP2B in LR development
Paper: Integrating 3D imaging, GWAS, and single-cell transcriptome approaches to elucidate root system architecture in Populus. Jingjing Li, et al. Plant Physiol. 2025 Oct;199(2). PMC12526957, F6
Candidate Homo sapiens genes, from OCR of the figure and alias matching: SMC3

Caption: Proposed working model of the role of PsiSKP2B in LR development. We performed GWAS on 96 RSA traits and identified PsiSKP2B as a candidate gene colocalized by 6 traits. By integrating the findings from GWAS, transcriptome, and scRNA-Seq, we identified PsiSKP2B as a key regulator of meristematic tissue cells involved in LR development. PsiSKP2B, regulates LR development by recognizing and binding to PsiWOX4 and PsiZHD9, mediating their ubiquitination and proteasomal degradation. For PsiSKP2B-OE lines, the proteins PsiWOX4 and PsiZHD9 are extensively degraded, which in turn activates a feedback loop that increases their transcript levels, thereby promoting LR development. In contrast, the degradation of PsiWOX4 and PsiZHD9 is diminished for PsiSKP2B-RNAi lines, leading to a weakened feedback mechanism and consequently reduced transcript levels, which in turn inhibits LR development. PsiSKP2B is known to be expressed in meristematic cell clusters, whereas PsiWOX4 and PsiZHD9 are expressed in the atrichoblast, and both are enriched for auxin. This spatial arrangement provides a basis for PsiSKP2B to modulate PsiZHD9/PsiWOX4 via the auxin signaling pathway, thereby influencing LR development. The “+” indicates promotion, and the “−” indicates inhibition
